Organism: Homo sapiens
Source: PhosphoSitePlus regulatory sites

Modified sites with a known effect (3):
- K4 ubiquitylation: ____AGGkAGKDSGK | domain Histone | function: protein degradation | PMID 26676607
- K7 acetylation: _AGGKAGkDSGKAKA | domain Histone | function: molecular association, regulation | process: transcription, induced | protein binding: FALZ (induced) | note: K7ac preferentially engaging the binding site, acetylation at K7ac and K13ac is also the highest-affinity acetylation pattern of isoform I | PMID 32356653
- K13 acetylation: GKDSGKAkAKAVSRS | domain Histone | function: molecular association, regulation | process: transcription, induced | protein binding: FALZ (induced) | note: K7ac preferentially engaging the binding site, acetylation at K7ac and K13ac is also the highest-affinity acetylation pattern of isoform I | PMID 32356653

Protein: H2AZ2 (H2A.Z variant histone 2)
UniProt: Q71UI9
